NRSN2
Organism: Homo sapiens
Identifier: Q9GZP1
Protein name: Neurensin-2

Regulation collected from pathway and interaction resources:
- Binding partners, no direction known: ANKZF1 [HPRD, SPIKE; PMID 16169070, 17145710]; GOLM1 [HPRD, SPIKE; PMID 16169070, 17145710]

Intercellular roles and location: intracellular, transmembrane